Pac-1
Type: chemical
Organism: Homo sapiens
Identifier: CID:135421197

Targets:
1. Pac-1 (chemical) up-regulates the activity of CASP3 by chemical activation. PMID 16936720